A drug

## Properties
  Formula: C66H122N2O19P2. 4Na
  Exact mass: 1400.7708
  Mol weight: 1401.58

## Efficacy
  Anti-inflammatory, Toll-like receptor antagonist

## Targets
  TLR4 (CD284)

## Pathways of the targets
  Toll-like receptor signaling pathway (hsa04620)

The drug described above: Eritoran tetrasodium (USAN)
KEGG drug D04043
Also called: E5564

## Classification
  Target-based classification of drugs > Signaling molecules and receptors > Pattern recognition receptors > Toll-like receptors > TLR4 (CD284)

## Comment
  Lipid A analog
  Treatment of sepsis and other diseases due to reaction to bacterial endotoxin (endotoxin antagonist)
  Chemical structure group: DG01426

## Cross-references
  CAS: 185954-98-7
  PubChem: 47206007
  ChEBI: 46692
  LigandBox: D04043
